lzic (ZFIN:ZDB-GENE-040718-342)
Organism: Danio rerio
Type: Gene Ontology causal activity model

Annotated activities:
- lzic acts causally upstream of or within central nervous system development [mutant phenotype: PMID 15932753]
Other statements:
- lzic has no recorded location [no data found: GO_REF:0000015]